Inpp5k (MGI:MGI:1194899)
GO-CAM causal activity model. Organism: Mus musculus.

Annotated activities:
- Inpp5k has inositol bisphosphate phosphatase activity [PMID 18573875]
- Inpp5k has inositol trisphosphate phosphatase activity [PMID 18573875]
- Inpp5k acts causally upstream of or within glucose homeostasis [PMID 18573875]
- Inpp5k acts causally upstream of or within response to insulin [PMID 18573875]
- Inpp5k acts causally upstream of or within in utero embryonic development [PMID 18573875]
- Inpp5k acts causally upstream of or within phosphatidylinositol dephosphorylation [PMID 12536145]
- Inpp5k acts causally upstream of or within negative regulation of peptidyl-serine phosphorylation [PMID 18573875]
Other statements:
- Inpp5k (located in endoplasmic reticulum) [PMID 12536145]
- Inpp5k (located in membrane) [PMID 12536145]
- Inpp5k (located in ruffle) [PMID 12536145]